Receptor: Cd72
Organism: Mus musculus
Protein name: B-cell differentiation antigen CD72

Ligands in cell-cell communication lists:
1. Sema4d (Semaphorin-4D): listed by Baccin 2020, Cain 2020, CellChatDB v2, CellTalkDB, ConnectomeDB2025, LIANA mouse consensus, OmniPath ligrecextra, Skelly 2018; SEMA4 signalling; cell-cell contact; inferred from the human pair; membrane ligand; curators' verdict: correct; PMID 22325954, 12882840, 11114375, 20038643, 31693461, 17244710, 29971044